# ontamalimab

Ligands:
1. mucosal addressin cell adhesion molecule 1 [MADCAM1] (antibody, binding, selective; pKd 9.8; human; PMID 27760281)
2. mucosal addressin cell adhesion molecule 1 [MADCAM1] (antibody, binding, selective; pKd 10.8; human; PMID 27760281)
3. mucosal addressin cell adhesion molecule 1 [MADCAM1] (antibody, binding, selective; pKd 9.7; human; PMID 27760281)